Flutemetamol F 18 (USAN)
KEGG drug D10231
Also called: Vizamyl (TN)

[Properties]
* Formula: C14H11FN2OS
* Exact mass: 273.0601
* Mol weight: 274.32

[Efficacy]
* Diagnostic

[Classification]
* Anatomical Therapeutic Chemical (ATC) classification > V VARIOUS > V09 DIAGNOSTIC RADIOPHARMACEUTICALS > V09A CENTRAL NERVOUS SYSTEM > V09AX Other central nervous system diagnostic radiopharmaceuticals > V09AX04 Flutemetamol (18F)
* Therapeutic category of drugs in Japan > 4  Agents affecting cellular function > 43  Radioactive drugs > 430  Radioactive drugs > 4300  Radioactive drugs
* New drug approvals in the USA [br08319.html] > New molecular entities and new therapeutic biological products
* New drug approvals in Europe [br08329.html] > European public assessment reports (EPAR) authorised medicine
* New drug approvals in Japan [br08318.html] > Drugs with new active ingredients
* New drug approvals in the USA, Europe and Japan [br08328.html] > Approval dates by FDA, EMA and PMDA

[Comment]
* PET imaging of amyloid plaque
* Therapeutic category: 4300
* ATC code: V09AX04
* Product: D10231<JP/US>

[Cross-references]
* CAS: 765922-62-1
* PubChem: 163312262
